Relations of Homo sapiens TKTL2 in HumanCyc, through Pathway Commons
Pathway Commons derived these pairs by rule from the database's reactions. Any PMIDs belong to those reactions, and may not test the pair.

TKTL2 catalyses a step that follows the step catalysed by NUDT5 [PMID 10567213, 10722730, 12717453, 27257257]; PGM2 [PMID 17804405]; XYLB.
TKTL2 catalyses a step that precedes the step catalysed by ALDOA [PMID 2649152]; ALDOB [PMID 2469152, 6765112, 12626877]; ALDOC [PMID 4982047, 6765112, 12626877]; GAPDH [PMID 3170585, 10714828]; GAPDHS [PMID 10714828, 21269272]; GFPT1 [PMID 1460020, 10198162, 11842094]; GFPT2 [PMID 1460020, 10198162, 11842094]; GNPDA1; GNPDA2; GPI [PMID 819039, 2241164, 8530082, 19064002]; MPI; PFKFB1 [PMID 12379646]; PFKFB2 [PMID 11069105]; PFKFB3 [PMID 17499765]; PFKFB4 [PMID 8830046]; PFKL [PMID 22923583]; PFKM [PMID 4241008]; PFKP [PMID 4241008]; TPI1 [PMID 999838].